Reaction: PMF (MNXM01) [side 1] + Valyl-Tryptophanyl-Phenylalanine (MNXM744980) [side 1] = PMF (MNXM01) [side 2] + Valyl-Tryptophanyl-Phenylalanine (MNXM744980) [side 2]
Mass and charge balanced. Transport between compartments.
Compounds:
- PMF (MNXM01; mnx:PMF), H, charge 1, SMILES [H+]
- Valyl-Tryptophanyl-Phenylalanine (MNXM744980; biggM:valtrpphe), C25H30N4O4, charge 0, SMILES CC(C)[C@@H](N)C(=O)N[C@@H](CC1=CNC2=C1C=CC=C2)C(=O)N[C@H](CC1=CC=CC=C1)C(=O)O

The same reaction in each source database:
- BiGG: H+ [cytosol] + Valyl-Tryptophanyl-Phenylalanine [cytosol] = H+ [extracellular] + Valyl-Tryptophanyl-Phenylalanine [extracellular]

Names: Transport of ValTrpPhe, Extracellular

Source identifiers: BiGG VALTRPPHEt
MetaNetX MNXR163256
